D-glycero-D-manno-heptose 7-phosphate biosynthesis in Shewanella baltica (strain OS185)

Class: Carbohydrate biosynthesis

Sub-pathway: D-glycero-alpha-D-manno-heptose 7-phosphate and D-glycero-beta-D-manno-heptose 7-phosphate from sedoheptulose 7-phosphate
Step 1 of 1: Phosphoheptose isomerase, gene gmhA (Shew185_4071), UniProt A6WTQ0, EC 5.3.1.28
  2 D-sedoheptulose 7-phosphate = D-glycero-alpha-D-manno-heptose 7-phosphate + D-glycero-beta-D-manno-heptose 7-phosphate [RHEA:27489]
  Cofactors: Zn(2+)
  Location: Cytoplasm
  Evidence for the pathway: by sequence model
